Pathway figure: CircRNA: the potential biomarkers and therapeutic targets in oral squamous cell carcinoma (OSCC)
Paper: CircRNA: the potential biomarkers and therapeutic targets in oral squamous cell carcinoma (OSCC). Jun-Lin Lv, et al. Front Oncol. 2025;15(NA). PMC12176845, F4
Candidate Homo sapiens genes, from OCR of the figure and alias matching: PTEN, MIR637, MTOR, MIR579, VEGFA, LASP1

Caption: Graphical representation of circRNA-mediated OSCC through the regulation of the PI3K/Akt signaling pathway
